Reaction: D-glucose 6-phosphate = alpha-D-glucose 1-phosphate
Mass and charge balanced.

The same reaction in each source database:
- KEGG: D-Glucose 1-phosphate <=> D-Glucose 6-phosphate
- MetaCyc: alpha-D-glucopyranose 1-phosphate <=> D-glucopyranose 6-phosphate
- MetaCyc: alpha-D-glucopyranose 1-phosphate = D-glucopyranose 6-phosphate
- ModelSEED: Glucose-1-phosphate = D-glucose-6-phosphate

Names: alpha-D-glucose 1,6-phosphomutase; alpha-D-Glucose 1-phosphate 1,6-phosphomutase; Phosphoglucomutase; R00959; glucose phosphomutase; phosphoglucose mutase; R08639; JM_Cre_102; phosphoglucomutase (alpha-D-glucose-1,6-bisphosphate-dependent); phosphoglucomutase (glucose-cofactor)
EC numbers: 5.4.2.2 (phosphoglucomutase (alpha-D-glucose-1,6-bisphosphate-dependent)); 5.4.2.5 (phosphoglucomutase (glucose-cofactor))
Source identifiers: KEGG R08639, MetaCyc PHOSPHOGLUCMUT-RXN, MetaCyc RXN-16999, ModelSEED rxn00704, ModelSEED rxn15773, ModelSEED rxn33867
MetaNetX MNXR145962
